L-histidine degradation into L-glutamate in Nocardioides sp. (strain ATCC BAA-499 / JS614)

Class: Amino-acid degradation

Sub-pathway: N-formimidoyl-L-glutamate from L-histidine
Step 2 of 3: Urocanate hydratase, gene hutU (Noca_4397), UniProt A1SQ09, EC 4.2.1.49
  4-imidazolone-5-propanoate = trans-urocanate + H2O [RHEA:13101]
  Cofactors: NAD(+)
  Location: Cytoplasm
  Function: Catalyzes the conversion of urocanate to 4-imidazolone-5-propionate.
  Evidence for the pathway: by sequence model
Step 3 of 3: Imidazolonepropionase, gene hutI (Noca_4385), UniProt A1SPZ7, EC 3.5.2.7
  4-imidazolone-5-propanoate + H2O = N-formimidoyl-L-glutamate [RHEA:23660]
  Cofactors: Zn(2+), Fe(3+)
  Location: Cytoplasm
  Function: Catalyzes the hydrolytic cleavage of the carbon-nitrogen bond in imidazolone-5-propanoate to yield N-formimidoyl-L-glutamate. It is the third step in the universal histidine degradation pathway.
  Evidence for the pathway: by sequence model
